Protein: DAPP1 (dual adaptor of phosphotyrosine and 3-phosphoinositides 1)
Species: Homo sapiens
Database: PhosphoSitePlus regulatory sites
Protein type: Adaptor/scaffold
UniProt: Q9UN19

Modified sites with a known effect (2):
- Y139 phosphorylation: KVEEPSIyESVRVHT | function: activity, induced; molecular association, regulation; intracellular localization; phosphorylation | process: carcinogenesis, inhibited; cytoskeletal reorganization; signaling pathway regulation | protein binding: SH2D1B (effect not reported); PLCG2 (induced) | PMID 10770799; 11102801; 15247305; 22981863; 23322602; 30131370
- S141 phosphorylation: EEPSIYEsVRVHTAM | function: molecular association, regulation; phosphorylation; enzymatic activity, induced | process: signaling pathway regulation | protein binding: PLCG1 (induced) | PMID 22981863
